Causal activity model. Organism: Danio rerio.

1. activity of ciao3 [mutant phenotype: PMID 41319277]
   is causally upstream of or within blood vessel development [mutant phenotype: PMID 41319277]
2. activity of ciao3 [mutant phenotype: PMID 41319277]
   is causally upstream of or within regulation of ferroptosis [mutant phenotype: PMID 41319277]

Gene products: ciao3

Model: Blood vessel development enabled by ciao3 Drer